Ofa (MGI:MGI:99880)
Organism: Mus musculus
Type: Gene Ontology causal activity model

Annotated activities:
- Ofa has no recorded molecular function [no data found: GO_REF:0000015]
- Ofa has no recorded biological process [no data found: GO_REF:0000015]
Other statements:
- Ofa (located in cell surface) [direct assay: PMID 8133535]